Curated chemical-gene interactions, Comparative Toxicogenomics Database
Organism: organism not stated

The compound results in decreased activity of:
- FLT1, FLT4, KDR (PMID 19652060)

Effects on cell and tissue processes:
- the compound results in increased negative regulation of protein tyrosine kinase activity (PMID 33271325)
- the compound results in increased negative regulation of vascular endothelial growth factor receptor signaling pathway (PMID 33271325)

Compound: Axitinib (MeSH D000077784)
